Ortholog: U4/U6.U5 tri-snRNP-associated protein 3
KEGG ortholog K12846
Symbol: SNRNP27

[Pathways]
* Spliceosome (map03040)

[Functional classification]
* KEGG Orthology (KO) > Brite Hierarchies > Protein families: genetic information processing > Spliceosome
* Spliceosome > Complex B > U4/U6.U5 tri-snRNP components > U4/U6.U5 tri-snRNP specific factors

[Genes in model organisms]
* Homo sapiens (human): SNRNP27
* Mus musculus (house mouse): Snrnp27
* Drosophila melanogaster (fruit fly): ytr
* Caenorhabditis elegans (nematode): snrp-27
* Arabidopsis thaliana (thale cress): AT5G57370
* Rattus norvegicus (rat): 100910341, Snrnp27
* Danio rerio (zebrafish): snrnp27
* Schizosaccharomyces pombe (fission yeast): snp27
* Oryza sativa japonica (Japanese rice): 4329300

[References]
* Fetzer S et al. The [U4/U6.U5] tri-snRNP-specific 27K protein is a novel SR protein that can be phosphorylated by the snRNP-associated protein kinase. RNA 3:344-55 (1997) PMID:9085842
